TGM1 (transglutaminase 1 (K polypeptide epidermal type I, protein-glutamine-gamma-glutamyltransferase))
Signalling relations curated in SPIKE. Organism: Homo sapiens.

- Interacts with: MDK (IP) [PMID 16713569]; SEMG1 (IP) [PMID 16713569]